MNXR116824: reaction in the MetaNetX namespace

Reaction: (-)-7,7-Dimethyl-2-methylenebicyclo[2.2.1]heptane + 2 O2 = CO2 + alpha-fenchocamphorone + H2O
Mass and charge balanced.

The same reaction in each source database:
- MetaCyc RXN-11275: alpha-fenchene + 2 dioxygen => alpha-fenchocamphorone + CO2 + H2O
- ModelSEED rxn46644: 2 O2 + alpha-fenchene = H2O + CO2 + alpha-fenchocamphorone
